Pathway figure: Multiple mechanisms of action of COX-2/PGE2 2 signaling axis in tumorigenesis and development
Paper: Celecoxib in oncology: targeting the COX-2/PGE2 axis to reprogram the tumor immune microenvironment and enhance multimodal therapy. Boyang Kuang, et al. Front Pharmacol. 2025 Nov 26;16(NA). PMC12689966, F1

Caption: Multiple mechanisms of action of COX-2/PGE2 2 signaling axis in tumorigenesis and development. This figure summarizes the core pathway of COX-2 to drive tumor malignancy by catalyzing PGE2 synthesis: 1. Activation of pro-cancer signaling: PGE2 binds to EP4 receptor and activates multiple pathways such as cAMP/PKA, RAS/MAPK, PI3K/AKT and NF-κB, which synergistically promote tumor cell proliferation, apoptosis inhibition, invasion and metastasis, and angiogenesis. 2. Immune microenvironment remodeling: PGE2 binds to EP2 and EP4 receptors to induce the expression of Treg and MDSC inhibitory immune cells and inhibit NK cytotoxicity, weakening the anti-tumor immune response. 3. Stem cell phenotypic maintenance: PGE2 maintains cancer stem cell (CSC) properties by stimulating the expression of miR-526 b and miR-655 and mediates treatment resistance. ( Promotion, Inhibition)
